Regulator: ATAT1
Type: protein
Organism: Homo sapiens
Identifier: Q5SQI0
Protein name: Alpha-tubulin N-acetyltransferase 1

Targets:
ATAT1 stabilizes TUBA1A by acetylation at Lys40. PMID 29703898
ATAT1 stabilizes TUBA1B by acetylation at Lys40. PMID 29703898
ATAT1 stabilizes TUBA1C by acetylation at Lys40. PMID 29703898
ATAT1 stabilizes TUBA3C by acetylation at Lys40. PMID 29703898
ATAT1 stabilizes TUBA3D by acetylation at Lys40. PMID 29703898
ATAT1 stabilizes TUBA3E by acetylation at Lys40. PMID 29703898
ATAT1 stabilizes TUBA4A by acetylation at Lys40. PMID 29703898
ATAT1 stabilizes TUBA4B by acetylation. PMID 29703898
ATAT1 stabilizes TUBA8 by acetylation. PMID 29703898